Hippo-Yes-Associated Protein-1 (YAP1) pathway
Role of Yes-associated Protein-1 in Gastrointestinal Cancers and Hepatocellular Carcinoma. Xia Qian, et al. Explor Res Hypothesis Med. ;6(3):110-117. PMC8478289, F1

When the Hippo pathway is “on”, YAP1 is phosphorylated and retained in the cytoplasm or degraded. When the Hippo pathway is “off,” YAP1 translocates into the nucleus where it serves as a transcription co-regulator of TEA-Domain (TEAD), induces the expression of genes such as Survivin, Connective Tissue Growth Factor (CTGF), Jagged Canonical Notch Ligand 1 (JAG1), and Cysteine-rich angiogenic inducer 61 (CYR61), thus promoting the migration and proliferation of cancer cells.
